FMN regulon
Pseudomonas syringae pv. tomato str. DC3000, RegPrecise 3

Biological process: Riboflavin biosynthesis
Effector: Flavin mononucleotide
Regulator family: RF00050
Regulog: FMN - Pseudomonadaceae
Regulator type: RNA regulatory element
Size: 1 genes in 1 operons
Method: comparative genomics reconstruction; positions are relative to the first gene's start codon

Regulated operons:
Operon ribH2
  Element: GTAACGTTCTCAGGG... at -301 (score 100.3)
  ribH2 (PSPTO1839): 6,7-dimethyl-8-ribityllumazine synthase (EC 2.5.1.9)
